chlorinated chromones and xanthones biosynthetic gene cluster (FunBGCs FBGC00146)

Organism: Bipolaris sorokiniana 11134
Core enzymes: NR-PKS

Genes, in cluster order
- ccxH (QCF41199.1): FAD-dependent monooxygenase CcxH
- ccxI (QCF41200.1): FAD-dependent halogenase CcxI
- ccxJ (QCF41201.1): polyketide synthase CcxJ
- ccxK1 (QCF41202.1): metallo-beta-lactamase-like thioesterase CcxK1
- ccxK2 (QCF41202.1): decarboxylase CcxK2
- ccxL (QCF41203.1): dioxygenase CcxL
- ccxM (QCF41204.1): dehydratase CcxM
- ccxN1 (QCF41205.1): isomerase CcxN1
- ccxN2 (QCF41205.1): transcriptional coactivator CcxN2
- ccxO (QCF41206.1): methyltransferase CcxO
- ccxP (QCF41207.1): short-chain dehydrogenase/reductase CcxP
- ccxQ1 (QCF41208.1): anthrone oxygenase CcxQ1
- ccxQ2 (QCF41208.1): short-chain dehydrogenase/reductase CcxQ2
- ccxR (QCF41209.1): hypothetical protein CcxR
- ccxS (QCF41210.1): FAD-dependent monooxygenase CcxS
- ccxT (QCF41211.1): transcription factor CcxT

References: PMID 31001746, doi:10.1007/s00253-019-09821-z